# N-[(2S)-2-amino-2-carboxyethyl]-L-glutamate dehydrogenase
KEGG ortholog K21721
Symbol: sbnB
EC: 1.5.1.51

Reactions catalysed:
N-[(2S)-2-Amino-2-carboxyethyl]-L-glutamate + NAD+ + H2O <=> 2-Oxoglutarate + L-2,3-Diaminopropanoate + NADH + H+ (R11655)

Pathways:
Biosynthesis of various siderophores (map00975)
Biosynthesis of various antibiotics (map00998)
Metabolic pathways (map01100)
Biosynthesis of secondary metabolites (map01110)

Modules:
Staphyloferrin B biosynthesis, L-serine => staphyloferrin B (M00875)

Functional classification:
Enzymes > 1. Oxidoreductases > 1.5  Acting on the CH-NH group of donors > 1.5.1  With NAD+ or NADP+ as acceptor > 1.5.1.51  N-[(2S)-2-amino-2-carboxyethyl]-L-glutamate dehydrogenase

Cross-references:
COG: COG2423

References:
Kobylarz MJ et al. Synthesis of L-2,3-diaminopropionic acid, a siderophore and antibiotic precursor. Chem Biol 21:379-88 (2014) doi:10.1016/j.chembiol.2013.12.011
